# TRGV5
Organism: Homo sapiens
Identifier: A0A0B4J1U4
Protein name: T cell receptor gamma variable 5

Regulation collected from pathway and interaction resources:
FOXP3 (Forkhead box protein P3) regulates transcription of TRGV5 [HTRIdb; PMID 20554955]

Intercellular roles and location: extracellular, plasma membrane, receptor, transmembrane